NCOA6 (Homo sapiens): relations recorded in PhosphoSitePlus

NCOA6 has its phosphorylation controlled by MAPK1 [PMID 11773444, 19276368, 25159151].